Organism: Homo sapiens

Regulation collected from pathway and interaction resources:
1. RAF1 (RAF proto-oncogene serine/threonine-protein kinase) acts on [this gene product] [HPRD, PhosphoPoint; PMID 8816460]
2. hsa-miR-421 targets the mRNA of [this gene product] [miRTarBase; PMID 32884301]
3. Binding partners, no direction known: ILK [HINT, IntAct, SPIKE; PMID 17353931, 25852190, 26496610, 32707033, 33961781, 35271311, 17145710]; LIMS1 [HINT, HPRD, IntAct, Lit-BM-17; PMID 33587032, 33891945, 33961781, 15878342, 23414517, 25416956, 29892012, 26186194]

Intercellular roles and location: intracellular

Target: RSU1
Identifier: Q15404
Protein name: Ras suppressor protein 1